Organism: Nitrosomonas europaea (strain ATCC 19718 / CIP 103999 / KCTC 2705 / NBRC 14298)

Sub-pathway: (R)-pantoate from 3-methyl-2-oxobutanoate
Step 1 of 2: 3-methyl-2-oxobutanoate hydroxymethyltransferase, gene panB (NE0072), UniProt Q82Y18, EC 2.1.2.11
  (6R)-5,10-methylene-5,6,7,8-tetrahydrofolate + 3-methyl-2-oxobutanoate + H2O = 2-dehydropantoate + (6S)-5,6,7,8-tetrahydrofolate [RHEA:11824]
  Cofactors: Mg(2+)
  Location: Cytoplasm
  Function: Catalyzes the reversible reaction in which hydroxymethyl group from 5,10-methylenetetrahydrofolate is transferred onto alpha-ketoisovalerate to form ketopantoate.
  Evidence for the pathway: by sequence model

Sub-pathway: (R)-pantothenate from (R)-pantoate and beta-alanine
Step 1 of 1: Pantothenate synthetase, gene panC (NE0073), UniProt Q82Y17, EC 6.3.2.1
  (R)-pantoate + beta-alanine + ATP = (R)-pantothenate + AMP + diphosphate + H(+) [RHEA:10912]
  Location: Cytoplasm
  Evidence for the pathway: by sequence model

Pathway: (R)-pantothenate biosynthesis (cofactor biosynthesis) in Nitrosomonas europaea (strain ATCC 19718 / CIP 103999 / KCTC 2705 / NBRC 14298).
